# 8-D-Olivosyl-landomycin <=> Landomycin D
KEGG reaction R09348

Equation:
8-D-Olivosyl-landomycin <=> Landomycin D

Compounds:
  Landomycin D (C18684, C31H34O12)
  8-D-Olivosyl-landomycin (C18778, C25H24O9)

Substrate-product pairs:
  Landomycin D / 8-D-Olivosyl-landomycin (RC00049)

Pathways:
  Biosynthesis of type II polyketide products (map01057)
  Biosynthesis of secondary metabolites (map01110)

Orthologs:
  D-olivosyltransferase (lndGT1, lanGT1, K15934)

Comment:
  D-olivosyltransferase, lndGT1
  iteratively acting D-olivosyltransferase, lanGT1 (also R09361)
